5a-Pregnane-3,20-dione
Organism: Mus musculus

Receptors in cell-cell communication lists:
1. Pgr (Progesterone receptor): listed by MEBOCOST; metabolite nuclear receptor